Reaction: H(+) + methylamine + Co(I) corrinoid protein = Methyl-Co(III) corrinoid protein + NH4(+)
Mass and charge balanced.
Compounds:
- H(+) (MNXM1; mnx:PROTON), H, charge 1, SMILES [H+]
- methylamine (MNXM255; chebi:59338), CH6N, charge 1, SMILES [H]C([H])([H])[N+]([H])([H])[H]
- Co(I) corrinoid protein (MNXM5691; keggC:C06021), C19CoN4*21, charge 0, SMILES [*]/C1=C2/N=C(/C([*])=C3\N=C(/C([*])=C4\N([Co])C([*])(C([*])([*])C4([*])[*])C4([*])N=C1C([*])([*])C4([*])[*])C([*])([*])C3([*])[*])C([*])([*])C2([*])[*]
- Methyl-Co(III) corrinoid protein (MNXM5822; keggC:C06020), C20H3CoN4*21, charge 1, SMILES [*]/C1=C2/N=C(/C([*])=C3\N=C(/C([*])=C4\N([Co+]C)C([*])(C([*])([*])C4([*])[*])C4([*])N=C1C([*])([*])C4([*])[*])C([*])([*])C3([*])[*])C([*])([*])C2([*])[*]
- NH4(+) (MNXM729302; chebi:28938), H4N, charge 1, SMILES [H][N+]([H])([H])[H]

The same reaction in each source database:
- KEGG: Methylamine + Co(I) corrinoid protein <=> Ammonia + Methyl-Co(III) corrinoid protein
- ModelSEED: H+ + Methanamine + Corrinoid = NH3 + Methylcorrinoid

Names: methylamine:[Co(I) corrinoid protein] Co-methyltransferase; [methylamine--corrinoid protein] Co-methyltransferase
EC numbers: 2.1.1.248 ([methylamine--corrinoid protein] Co-methyltransferase)
Source identifiers: KEGG R10014, ModelSEED rxn39968
MetaNetX MNXR113402
